Putative glucosamine--fructose-6-phosphate aminotransferase [isomerizing] (YMR084W, UniProt A2P2R3); also called GFAT, D-fructose-6-phosphate amidotransferase, Hexosephosphate aminotransferase

Organism: Saccharomyces cerevisiae S288C
EC: 2.6.1.16
General function: Involved in metabolic process
Specific function: Involved in amino sugar synthesis (formation of chitin, supplies the amino sugars of asparagine-linked oligosaccharides of glycoproteins)

Pathways
Amino sugar and nucleotide sugar metabolism (PW002413); Alanine, aspartate and glutamate metabolism (ec00250); Amino sugar and nucleotide sugar metabolism (ec00520)

Metabolites
L-Glutamine; Glucosamine 6-phosphate; Fructose 6-phosphate; L-Glutamic acid

Gene Ontology
Process: metabolic process

References
PMID 9169872, PMID 17322287, PMID 12844361